LRRC51 (Homo sapiens): relations recorded in Comparative Toxicogenomics Database
Gene-to-gene relations here were derived automatically, often by joining two papers through a shared chemical. They need not mean that one gene acts on the other.

LRRC51 is affected by CGP 52608 [PMID 28238834].
LRRC51 is in a complex with RORA.